Regulated operon: csbX-bofC
Species: Bacillus subtilis 168
Database: DBTBS 4.1

Genes; Synonyms; Direction; Genome position; function, COG ID and conserved groups, where given
csbX; -; 2837469..2838776; COG2223P
bofC; -; 2836909..2837421
Operon evidence: insertional mutant and examination of bofC expression; plasmids and merodiploid
Reference: Gomez M & Cutting SM (1997), Gomez M & Cutting SM (1997)
Comments:
Binding factor
Regulation; Location; Absolute position; Binding seq.(cis-element); Experimental evidence
SigB; Promoter; -50:+10; 2838793..2838852; TTTTAATCTAACAGGATTACAATTCAGCAAGCTTGGGTATATACTCCATTGATACTTTAA
Gomez M & Cutting SM (1997): PE
SigF; Promoter; -42:+5; 2837442..2837488; ATAAAACGGTTAAGCAGTAGCCTCTTTGGTCAAACTAATCATAAACG
Gomez M & Cutting SM (1997): PE NB
SigG; Promoter; -42:+5; 2837442..2837488; ATAAAACGGTTAAGCAGTAGCCTCTTTGGTCAAACTAATCATAAACG
Gomez M & Cutting SM (1997): PE RG
SpoVT; Negative; ND; ND; ND
Bagyan I, et al. (1996): DB
Terminator sequence; Absolute position; Position from stop codon; Free energy [kcal/mol]
Downstream of
TTGAAGACATGTATTCATGTCTTTTTTTTCGTGAAA >>>>>> <<<<<<
bofC
